L-methionine biosynthesis via salvage pathway in Postia placenta (strain ATCC 44394 / Madison 698-R) (Brown rot fungus) (Poria monticola)

Class: Amino-acid biosynthesis

Sub-pathway: L-methionine from S-methyl-5-thio-alpha-D-ribose 1-phosphate
Step 1 of 6: Methylthioribose-1-phosphate isomerase, gene MRI1, UniProt B8PBR2, EC 5.3.1.23
  5-(methylsulfanyl)-alpha-D-ribose 1-phosphate = 5-(methylsulfanyl)-D-ribulose 1-phosphate [RHEA:19989]
  Location: Cytoplasm. Nucleus
  Function: Catalyzes the interconversion of methylthioribose-1-phosphate (MTR-1-P) into methylthioribulose-1-phosphate (MTRu-1-P).
  Evidence for the pathway: by sequence model
